Pathway: isopentenyl diphosphate biosynthesis via DXP pathway
Organism: Escherichia coli O6:H1 (strain CFT073 / ATCC 700928 / UPEC)

Class: Isoprenoid biosynthesis

Sub-pathway: isopentenyl diphosphate from 1-deoxy-D-xylulose 5-phosphate
Step 2 of 6: 2-C-methyl-D-erythritol 4-phosphate cytidylyltransferase, gene ispD (c3314), UniProt Q8FEJ5, EC 2.7.7.60
  2-C-methyl-D-erythritol 4-phosphate + CTP + H(+) = 4-CDP-2-C-methyl-D-erythritol + diphosphate [RHEA:13429]
  Function: Catalyzes the formation of 4-diphosphocytidyl-2-C-methyl-D-erythritol from CTP and 2-C-methyl-D-erythritol 4-phosphate (MEP).
  Evidence for the pathway: by sequence model
Step 3 of 6: 4-diphosphocytidyl-2-C-methyl-D-erythritol kinase, gene ispE (c1666), UniProt Q8FI04, EC 2.7.1.148
  4-CDP-2-C-methyl-D-erythritol + ATP = 4-CDP-2-C-methyl-D-erythritol 2-phosphate + ADP + H(+) [RHEA:18437]
Step 4 of 6: 2-C-methyl-D-erythritol 2,4-cyclodiphosphate synthase, gene ispF (c3313), UniProt Q8FEJ6, EC 4.6.1.12
  4-CDP-2-C-methyl-D-erythritol 2-phosphate = 2-C-methyl-D-erythritol 2,4-cyclic diphosphate + CMP [RHEA:23864]
  Cofactors: a divalent metal cation
  Evidence for the pathway: by sequence model
Step 5 of 6: 4-hydroxy-3-methylbut-2-en-1-yl diphosphate synthase (flavodoxin), gene ispG (c3037), UniProt P62621, EC 1.17.7.3
  (2E)-4-hydroxy-3-methylbut-2-enyl diphosphate + oxidized [flavodoxin] + H2O + 2 H(+) = 2-C-methyl-D-erythritol 2,4-cyclic diphosphate + reduced [flavodoxin] [RHEA:43604]
  Cofactors: [4Fe-4S] cluster
  Evidence for the pathway: by sequence model
Step 6 of 6: 4-hydroxy-3-methylbut-2-enyl diphosphate reductase, gene ispH (c0033), UniProt P62624, EC 1.17.7.4
  isopentenyl diphosphate + 2 oxidized [2Fe-2S]-[ferredoxin] + H2O = (2E)-4-hydroxy-3-methylbut-2-enyl diphosphate + 2 reduced [2Fe-2S]-[ferredoxin] + 2 H(+) [RHEA:24488]
  dimethylallyl diphosphate + 2 oxidized [2Fe-2S]-[ferredoxin] + H2O = (2E)-4-hydroxy-3-methylbut-2-enyl diphosphate + 2 reduced [2Fe-2S]-[ferredoxin] + 2 H(+) [RHEA:24825]
  Cofactors: [4Fe-4S] cluster
  Evidence for the pathway: by sequence model
